MNXR96660: Cholesterol 25-hydroxylase

Reaction: H(+) (MNXM1) + cholesterol (MNXM726122) + O2 (MNXM735438) + NADPH (MNXM738702) = NADP(+) (MNXM5) + 25-hydroxycholesterol (MNXM740834) + H2O (WATER)
Mass and charge balanced.
Compounds:
- H(+) (MNXM1; mnx:PROTON), H, charge 1, SMILES [H+]
- cholesterol (MNXM726122; chebi:16113), C27H46O, charge 0, SMILES CC(C)CCC[C@@H](C)[C@H]1CC[C@H]2[C@@H]3CC=C4C[C@@H](O)CC[C@]4(C)[C@H]3CC[C@]12C
- O2 (MNXM735438; chebi:15379), O2, charge 0, SMILES O=O
- NADPH (MNXM738702; chebi:57783), C21H26N7O17P3, charge -4, SMILES NC(=O)C1=CN([C@@H]2O[C@H](COP(=O)([O-])OP(=O)([O-])OC[C@H]3O[C@@H](N4C=NC5=C4N=CN=C5N)[C@H](OP(=O)([O-])[O-])[C@@H]3O)[C@@H](O)[C@H]2O)C=CC1
- NADP(+) (MNXM5; chebi:58349), C21H25N7O17P3, charge -3, SMILES NC(=O)C1=CC=C[N+]([C@@H]2O[C@H](COP(=O)([O-])OP(=O)([O-])OC[C@H]3O[C@@H](N4C=NC5=C4N=CN=C5N)[C@H](OP(=O)([O-])[O-])[C@@H]3O)[C@@H](O)[C@H]2O)=C1
- 25-hydroxycholesterol (MNXM740834; chebi:42977), C27H46O2, charge 0, SMILES C[C@H](CCCC(C)(C)O)[C@H]1CC[C@H]2[C@@H]3CC=C4C[C@@H](O)CC[C@]4(C)[C@H]3CC[C@]12C
- H2O (WATER; mnx:WATER), H2O, charge 0, SMILES [H]O[H]

The same reaction in each source database:
- BiGG CH25H (Cholesterol 25-hydroxylase): H2O H2O + Nicotinamide adenine dinucleotide phosphate + 25-Hydroxycholesterol = H+ + Nicotinamide adenine dinucleotide phosphate - reduced + O2 O2 + Chsterol c
- Rhea 46132: cholesterol + NADPH + O2 + H(+) = 25-hydroxycholesterol + NADP(+) + H2O
- VMH CH25H: O2 + h + Nicotinamide adenine dinucleotide phosphate - reduced + cholesterol => Water + Nicotinamide adenine dinucleotide phosphate + 25-hydroxycholesterol
